Organism: Thermodesulfovibrio yellowstonii (strain ATCC 51303 / DSM 11347 / YP87)

Member: Lipoprotein signal peptidase, gene lspA (THEYE_A0655), UniProt B5YJT2, EC 3.4.23.36
  Release of signal peptides from bacterial membrane prolipoproteins. Hydrolyzes -Xaa-Yaa-Zaa-|-(S,diacylglyceryl)Cys-, in which Xaa is hydrophobic (preferably Leu), and Yaa (Ala or Ser) and Zaa (Gly or Ala) have small, neutral side chains.
  Location: Cell inner membrane; Multi-pass membrane protein
  Evidence for the pathway: by sequence model

Pathway: lipoprotein biosynthesis (signal peptide cleavage) (protein modification) in Thermodesulfovibrio yellowstonii (strain ATCC 51303 / DSM 11347 / YP87).
